Organism: Homo sapiens

Regulation collected from pathway and interaction resources:
Binding partners, no direction known: ATP5F1C [HPRD, SPIKE; PMID 16169070]; FRA10AC1 [HPRD, SPIKE; PMID 16169070]; HEXD [HPRD, SPIKE; PMID 16169070, 17145710]; SGSM2 [HPRD, SPIKE; PMID 16169070]

Intercellular roles and location: cell surface, intracellular, plasma membrane, transmembrane

Target: GDPD2
Identifier: Q9HCC8
Protein name: Glycerophosphodiester phosphodiesterase 3